Tnpo1 (MGI:MGI:2681523)
Organism: Mus musculus
Type: Gene Ontology causal activity model

Annotated activities:
- Tnpo1 has protein binding; input Rabl2; occurs in testis [PMID 23055941]